Pathway: polypeptide chain elongation
Organism: Neisseria meningitidis serogroup A / serotype 4A (strain DSM 15465 / Z2491)

Class: Protein biosynthesis

Member: Elongation factor P, gene efp (NMA1133), UniProt Q9JUU2
  Location: Cytoplasm
  Function: Involved in peptide bond synthesis. Stimulates efficient translation and peptide-bond synthesis on native or reconstituted 70S ribosomes in vitro. Probably functions indirectly by altering the affinity of the ribosome for aminoacyl-tRNA, thus increasing their reactivity as acceptors for peptidyl transferase.
  Evidence for the pathway: by sequence model
